Transcription factor: CtBP (C-terminal Binding Protein)
Organism: Drosophila melanogaster
Source: DroID transcription factor to gene interactions

Targets from modENCODE-24-JAN-11 (1418):
Mkk4, cv-2, CG11815, KP78a, CG11370, GstE1, CG14818, FBgn0262742, Desat2, CG34451, CG13083, RpS25, eRF3, CG34159, pns, CG43658, CG10947, qm, mRpL21, Atet, CG4882, CG7430, p130CAS, CG17298, Vhl,
Hsc70-5, HnRNP-K, Non3, r-l, CG18171, MED10, Glyat, Skel, CSN7, CG30098, CG33108, Cdk9, CG11836, Alg7, HDAC4, P5CS, CG8860, Atg18a, RpS16, Acn, Bfc, MED26, Pex5, HBS1, side-III,
CG10948, CG3436, jing, CG42306, put, SMC2, KrT95D, rdhB, CG7218, CG31601, CG1463, CG14561, Pgm2a, CG14384, CG14074, CG14219, gro, cos, UGP, Pka-R2, mRRF1, unc-5, CG4622, Srp19, CG10428,
Hex-C, CG30281, E(spl)m6-BFM, drongo, TwdlT, Polr2M, CG30178, UQCR-6.4, fig, Su(P), Nup93-2, CG17597, O-fut1, Gr92a, Gfrl, Sox21a, AdoR, CG30033, CG13295, CG33995, Nt5c, Ist1, Mtap, pum, CG14759,
CG17219, CG34458, Nup54, CG11808, CG12814, CG11247, CG14957, sw, Acp26Ab, CG30389, Pcyt2, lab, CG7567, Acox3, CG14183, siz, meso18E, CG14507, CG17010, CG11035, Ect3, PIG-A, Nup160, CG7044, ssx,
CG8157, anox, ReepA, Ercc1, Polr3C, Abi, CG17991, rswl, l(3)neo38, sqd, CG14480, nmdyn-D7, CG8252, Diap1, pds5, S-Lap8, CG4822, CG1737, CG4975, Jon74E, BaraB, Ir7g, CG34448, Jhbp2, Tmx3,
Gint3, FBgn0050118, CG12560, Hmbs, CG5715, CG9067, MCPH1, EloA, CG15554, CG8132, CG17249, Apc2, IntS2, NP15.6, Prps, His3.3B, YME1L, noc, msd5, eIF1, CG7016, Epac, CG9953, CG6262, Asx,
CG9590, CG12519, CG17917, Nepl3, rump, ca, AP-2alpha, CG13102, l(3)72Dn, Or85d, CG13334, AIMP3, CG2004, sd, mad2, PIG-H, Shab, CG14965, kek3, Caper, pAbp, CysRS-m, CG6621, Argk1, Reph,
CG3735, CG46025, CG42671, CtsL2, CG1785, CG34323, fru, Dd, CG17801, Drs, CG43693, CG34029, FeCH, His4r, CG1607, qless, sun, Col4a1, CG9795, spir, spo, SNF4Agamma, Mf, Mes2, Dhit,
uzip, FBgn0038052, sif, piwi, Polr3D, CG13369, cpo, PpY-55A, Nbr, PGAP5, Ccs, CG15861, Sems, Smyd4-1, CG6550, Nuak, Chpf, fra, Cf2, CG5664, lectin-30A, eIF4E5, Srp14, EloB, Ugt36F1,
CG42488, CG7231, mRpS2, CG15237, sfl, Cog1, CG10914, CG9568, CG7272, bgcn, santa-maria, velo, CG32107, Nepl7, CCT1, CG4820, CG5946, Rep, Trp1, Cyp6u1, botv, CG2082, CG5104, CG4839, CG5080,
CG15539, CG18735, CG14395, SkpD, Lon, CCT4, Loxl1, inaE, amrt, thoc5, RpL23, PH4alphaSG1, CG16758, ssp, BRWD3, CG31528, CG9799, Arl6IP1, ball, RhoGAP18B, CG31262, CG34207, CG18745, RpS19a, gish,
Rh6, CG11756, CG3662, CG5250, Mkp, mtm, CG17985, mRpS31, CG15912, CG18480, pad, FBgn0001974, CG14834, morgue, CG14545, CG3734, slow, CG7091, CG17242, CG11529, CG33268, Trxr1, gammaSnap2, MED19, ex,
Nacalpha, Nt5a, ATPsynepsilonL, Rdh1, mxc, Ppcs, bon, CG34194, sip2, CG1648, Takl2, CG5116, Usf, lbl, Rint1, Or98a, Exd2, CG9586, CG9459, CG14096, parvin, FBgn0050497, CG8507, CG15019, CG11030,
Coprox, FBgn0266375, Tim8, Gbp2, Shmt, CG17029, CG33278, CG3534, Ir7b, Mic26-27, capu, MED6, Top3alpha, Ets21C, RhoGEF3, zetaTry, POSH, CG9281, CG43394, CG7381, rho-4, Gp93, meng, Ctl1, CG15650,
CG30054, Sara, CG32533, Irk2, Spn42Da, Tgt, hop, Odc2, CG10939, CG32195, CG6508, babo, CG10737, eIF2Bgamma, CG18128, CG7987, CG10962, Dhc62B, Pyroxd1, CG18538, Prx6b, Ns2, Sf3b6, Cyp6a2, Antp,
ND-20, CG17807, Mppe, CG13330, MKP-4, ClC-a, RpS7, CG5126, CG12446, Cyp304a1, vig, GluProRS, Ppa, PSMG1, CG5569, Zip48C, CG2217, eca, bab2, CG31523, thoc6, CG17230, GstE2, Cont, CG34295,
Wdr62, myo, mRpS23, CG7656, twf, sr, CG10919, RecQ5, Rbp9, drl, CG12506, CG5281, ninaG, cal1, Msp300, Prip, SIFa, CG3065, U3-55K, CenG1A, CG15812, CG34193, ocn, b, mute,
Lnk, Inx7, Phlpp, Gr59f, rb, CG5435, tHMG1, 14-3-3epsilon, CG33506, Tbc1d15-17, Bicra, GluRIA, sick, CG4891, CG42237, CG9855, Rab4, Gorab, CAP, CG14212, Svip, Swim, Jon99Fii, CG6357, CG13460,
ksh, Mabi, mtTFB2, galla-1, CG5273, CG14564, CG14448, Acsl, sle, Muc68E, mRpL42, CG1090, Taf1, robl37BC, CG16710, Diedel3, CG11050, Cyp9b2, CG1213, Sgt, Naus, Trs33, SF2, CG6790, nompC,
PCB, rgr, CkIIalpha-i1, Pisd, Myo61F, Mocs2B, MFS15, CG11149, sgg, Cyp4g15, TwdlY, a5, CG9386, ph-d, JTBR, CG13204, CG18539, CG30154, Dhx15, CG33095, mRpS33, nej, soti, CG32119, Pus1,
Npc2h, FBgn0035195, Dys, Rack1, FANCI, Eip63E, Vm32E, RhoGEF4, cher, CG12054, Arp6, CG5439, Jhedup, CG7133, SPoCk, CG1504, TTLL12, Rab3-GEF, CG33964, Vps45, Syn, IscU, CG31826, RpLP0-like, twr,
CG9109, Dus4, CG4025, Ant2, Alas, Surf4, larp, Bcat, Mettl3, Rpt1, CG18542, EcR, tou, udt, CG9547, CG3108, Adck5, CG14646, Gfat2, nemy, FBgn0259979, CG33500, CG12078, CG9662, Arpc1,
Rab32, NC2beta, Gcna, tsu, CG11286, p-cup, CG2147, levy, HDAC6, CG5510, mRpS7, CG30340, fne, CG13226, Ctns, CG3909, CG34382, sli, CG4681, CG3216, AcCoAS, Mettl14, CG4955, CG31668, 14-3-3zeta,
CG9328, CG14423, FER, CG34225, CG1671, Aptx, Mon1, Cyp309a2, EMC2A, CG33458, CG14803, CG11617, MFS18, Acp76A, Clbn, CG18294, lncRNA:CR9162, slim, CG11041, Prp6, su(Hw), Nepl19, CG11357, GCS1, l(3)73Ah,
CG11760, CG33981, CG1738, CG14764, Hil, Hpf1, Rbp4, puml, ebd1, CG15382, ttk, nkd, elB, rudhira, Sptz, alphaCOP, CG4757, CG11590, fray, CG9993, CG42554, sol, etaTry, CG8195, T48,
CG10587, CG15525, asRNA:CR42254, CG33723, ND-ACP, CG7296, beta-Spec, CG4984, FucTB, acj6, CG10588, Srlp, CG9192, Crys, hoe1, FBgn0053199, Dsp1, CG9171, CycE, spi, CG15098, swm, Pvr, ncd, CG34134,
wwk, tutl, CG1812, Tmtc4, Mpc1, CG17221, CG8435, Vps8, CG32650, BEAF-32, CG43078, Syt14, Alh, mRpL37, CG15160, CG32985, Semp1, Nost, cyst, mRpS22, RpS11, Kank, CNT1, CtBP, Zmynd8,
CG32163, Or45a, SC35, CG32939, CG7542, CG5004, CG12728, BicD, CG5342, RpL11, CG2291, shop, Cpr, Pfdn5, CG33288, CG5003, Nnf1a, Bhmt, CG4896, Tengl1, JhI-26, CG32110, CG4887, CG15357, daw,
CkIIbeta, CG15597, wrd, dgo, CG15876, shn, CSN4, asrij, mTerf3, CG34409, CG14515, CG5122, CG42709, Sin1, Sox102F, CG8939, Mgat1, CoRest, l(3)72Dp, Polr2I, prd1, inaF-A, Csl4, mgl, Prosap,
CG3309, CG32448, fend, l(1)G0196, Usp47, Ugt35E2, fab1, Or69a, mRpL32, CG13895, CG43901, CG18747, csul, Usp10, Liprin-beta, Rab9, tow, CG42676, Strn-Mlck, CG9886, Sgs7, Ir7f, SLIRP2, CG3008, CG32391,
Fur2, ZIPIC, CG31706, RpS21, Tom7, CG4483, in, IFT54, PIG-N, Dll, f, Prosbeta6, CG14408, CG31287, TwdlN, Act57B, Orc5, Sf3b3, dlp, CG12945, Scsalpha2, NetA, CG7997, AsnRS-m, FBgn0025687,
Spn77Ba, mor, CG7379, niki, CG10077, Sbds, Klp64D, Nagk, Hsp83, RpL5, Stip1, CG12479, CG9525, CHOp24, CG31161, Prx2, Mis12, CG31626, CG1663, CG10298, Act87E, ppk12, whd, Bsg, wash,
lin-52, U2A, orb, SmydA-2, Cpr47Eg, Rad51D, fs(2)ltoPP43, Jhbp16, Ttc19, dpp, CG17224, Oseg6, TP53INP, AGO1, Atg6, CG31224, CG1172, CG14323, CG15260, Sans, CG13744, CG9674, Bx42, SCCRO, Ptpa,
wmd, Not10, rho-5, CG9948, tai, CG31075, ash2, CG12926, kibra, CG42239, Usp15-31, stg, bdg, CG9775, CG17440, Cdk1, blow, angel, KP78b, CG11586, CG33459, PH4alphaSG2, Aos1, Hou, Dolk,
Pde8, CG18269, CG32267, Atac1, CG8531, CG3984, Gr64b, CG9706, Nup214, CG12259, SLIRP1, CG4294, CG13175, Doc3, nbs, CG10747, Plod, slgA, Ggt-1, CG2991, DIP-delta, Sp7, Ran, Jon99Fi, bru1,
LS2, mr, CG5292, CG13250, az2, bam, Nap1, CG9920, CG34461, Ubr3, cyp33, LSm3, Vps20, CG34367, Gk1, ACXC, eco, Trpml, CG33096, Cpr72Ea, PDCD-5, AP-1sigma, CG3817, CG12589, Prm,
Arp3, dare, SKIP, APC4, gNacalpha, brun, CG13055, CtsB, CG6912, Dnaaf4, CG11307, Bub3, Yod1, Alg1, CG10341, Dip-B, Ms, Naa15-16, VhaM9.7-a, CG5916, Tm1, colt, FBgn0005630, ste24a, janB,
Zip102B, Gyc76C, CG15141, Es2, Rbm13, HINT1, CG32264, ox, alphaTub67C, CG17385, MESK2, Sirt6, CG15922, CG13937, fng, Cyp6d4, Cpes, FBgn0086899, Muc11A, ppan, CG13829, crb, Fip1, plx, Npc2d,
CG30094, mRpS14, CG12253, CG3803, FBgn0265434, Smug, Rab30, CG13078, bonsai, U2af38, heph, CG5191, Ets65A, Gel, Xxylt, Bro, gol, SREBP, CG7156, AMPdeam, Him, klar, CG14621, GlcAT-I, mRpS24,
Spase22-23, Cdc42, CG3104, CG7536, intr, Pus10, Prosalpha7, CG16779, FBgn0261353, Gsc, CG8564, Nlg3, CG7264, CG13284, Mrtf, PolE4, Ciz1, CG17343, Moe, SmF, CG14535, CG34210, CG15435, SmydA-7, CG8389,
Prp16, Ir93a, CG34300, PolE1, Nubpl, RfC38, CG30403, fidipidine, CG30491, Socs36E, CG13002, SCCRO3, PIG-K, CG10674, caup, Dp, crim, CG32213, CG9393, Dph2, alphaKap4, mAcon1, Sgs4, Arfrp1, GstS1,
Rpn5, CG11601, 825-Oak, CG8675, CNMaR, CycK, CG5245, CAH6, CG30344, EMC7, Osi9, Sp212, beta-PheRS, Rassf, CG12766, CG3907, CG13640, CG42553, nod, kud, CG2961, Hyls1, CG15432, Vps50, rept,
CG14154, CG1288, CG32106, CG34033, Ufl1, acs, nerfin-1, TAF1C-like, Elo68beta, ced-6, fj, Rab19, okr, FBgn0259247, Polr2H, Dad, Hmgcr, CG8726, FBgn0261381, Ythdf, Ac76E, CG14739, CG7798, CG11970, Nos,
Btk, CG42319, CG7631, FBgn0010812, Septin1, lark, RpL34b, ScpX, ringer, mTerf5, Dop1R1, nonA-l, bin3, l(3)mbt, CG32706, nahoda, ppk6, GABPI, CG17349, CG6765, CG31100, Parp16, Ino80, CG8187, CCT2,
CG32486, sip1, CG11980, Drice, Hmgcl, Ids, CG32214, CG7341, CG12204, Or33a, Shrm, CG5886, qkr58E-3, Parg, Nup62, Rpn11, eIF4E1, Hat1, vers, pps, Ufsp2, Pig1, Elp3, Gr28b, CG9344,
mfrn, CG34125, CG8086, CG14020, CG31948, CG6602, CG5500, Larp4B, Orc6, Sse, Slu7, Hsp68, wapl, robo1, CG1344, CG31029, CG1773, ND-15, Tango10, Eip63F-1, CG31233, CG1801, ppk16, Stlk, Mlf,
Alp7, ro, CG10098, RtcB, CG32069, His2Av, CG14635, RPA1, Ostgamma, lqf, CG15449, CG3168, CG14645, CG11037, CG30429, GstE12, bel, Ctr9, CG6153, CG9921, RpL10Ab, RapGAP1, CG6766, CG31176, CG9458,
CG12091, CG1674, CG14014, mthl11, tapas, CG42637, CG10459, Nab2, ktub, CstF64, nord, ninaD, FBgn0261882, Lnpk, CG10035, CG17646, HisCl1, Mmp1, Ugt37B1, SecS, pes, CG17944, Arl6, Mcm2, Galphaf,
Calr, NdufV3, Fpgs2, CG6231, Ufsp1, slou, Tbc1d22, dmrt93B, Npc2f, Meltrin, Tnpo, CG14367, Ugt35E1, CG8379, CG8838, Pex16, CG11658, CG6999, rin, CG12715, Fer1, CG14860, Acox57D-d, tnc, CG16711,
SmydA-8, SpdS, Gr66a, CG7639, CG13280, CG13001, Hsc20, Bet5, tsr, CG3700, P5cr, CG3770, CG30099, CG10384, CG10208, Hsc70-4, alphaTub84D, CG9313, Tg, CG7879, Myo10A, Prosbeta5, Rpt3, FBgn0022772, CG14221,
CG1486, CG5103, CG10344, Ice2, GABA-B-R2, CG32409, CG10283, CG8046, CR10032, CG12025, FBgn0029899, Catsup, Sgs8, alphaTub85E, MtnD, Coa8, Roc1a, E(Pc), Nepl21, Dip-C, Desat1, Fsn, cnc, CG12316, Odj,
Top1, CG11722, bs, unc-119, CG2906, CG11597, Rift, CG9592, CG31678, Vha36-1, Hsp27, CG6891, CG5639, CG12605, trp, RpS28b, CheB98a, CG7506, Tmep, CG5641, Rh3, ste24b, psq, Usp2, CG6610,
Cyp6a20, CG10205, CG6126, FBgn0033356, hzg, CG3335, CG8321, Acph-1, CG10352, RagA-B, Mccc2, CG34001, CG10492, dpn, Pcyt1, CG13876, CG13721, Sf3b2, RhoGAP16F, BCAS2, Blos4, Rpn9, LamC, CG6418, FBgn0034967,
msk, eEF1gamma, CG42633, CG32199, CG11404, p24-2, Mnt, CG9945, CSN1b, CG44837, CG12896, trio, cic, CG2765, CG33775, Cap-D2, CG34008, CG7694, ctrip, Arpc3B, l(1)G0320, Elovl7, laf, Rbp1, CG18233,
Bmcp, fax, lolal, jagn, CG10979, CG15056, Dhod, spel1, olf186-M, MED18, wls, pix, PAN3, Lip1, CG13920, iPLA2-VIA, Oat, ENGase, mthl2, S1P, Cyp6g1, GstD11, chb, Ugt36A1, CG7841,
RfC3, Dgkepsilon, CheB38c, OtopLb, Snx21, CG3473, CG11504, GatA, ps, Ufc1, pont, CG13924, CG1307, CG13319, ERR, CR33255, Sec22, CCHa1
